Pathway figure: Proposed novel caspase-1 working models
Paper: Novel extracellular and nuclear caspase-1 and inflammasomes propagate inflammation and regulate gene expression: a comprehensive database mining study. Luqiao Wang, et al. J Hematol Oncol. 2016;9:122. PMC5109738, Fig. 5
Possible Homo sapiens genes, matched automatically to the figure's text: NLRP3, OPLL, OCEL1, BED

Caption: Proposed novel caspase-1 working models. a Experimentally identified substrates and interaction proteins indicate that caspase-1 may traffic to subcellular locations other than the cytosol. Caspase-1 gets activated in situ in the nucleus by novel nuclear inflammasomes and caspase-1 cleaves its substrates in exocytotic secretory pathways including exosomes to propagate inflammation to neighboring and remote cells. A-CASP1: activated caspase-1. ① The release of extracellular vesicles (Evs) as a mode of intercellular communication. ② Caspase-1 by inflammasome complexes is directly linked to exosomes and microvesicles (EMVs) that acts as a transport vehicle in this pathway. ③ Exosomes and microvesicles (EMVs) can transmit signals and molecules to neighboring cells via a non-viral pathway of intercellular vesicle traffic. ④ Breast cancer cells induce pro-inflammatory activity of distant macrophages through circulating exosomal vesicles secreted during cancer progression—so-called cancer propagation. b Novel model of extracellular trafficking of caspase-1 and inflammasome components propagate inflammation to neighboring and remote cells
